Organism: Pseudomonas aeruginosa PAO1
Location: Cytoplasmic Membrane
General function: cation transport, metal ion transport
Specific function: cation-transporting ATPase activity, nucleotide binding, metal ion binding

Protein: probable cation-transporting P-type ATPase (PA1549); also called fixI